Reaction class: C1c-C1y:O1a+*-*+N1x:C1b+C1c-C1x+C1c; N1a-N1x:*-C1y:C2c-C2y
KEGG reaction class RC02492 (atom-type changes at the reaction centre, the different atoms and the matched atoms)

## Substrate-product pairs
  L-Capreomycidine / beta-Hydroxyarginine

## Reactions
  beta-Hydroxyarginine <=> L-Capreomycidine + H2O (R09364)
